Causal activity model. Organism: Danio rerio.

1. activity of ube2h [mutant phenotype: PMID 37208785]
   is causally upstream of or within brain development [mutant phenotype: PMID 37208785]

Gene products: ube2h

Model: brain development enabled by ube2h Drer